# Povorcitinib
KEGG drug group DG03264

Class
- Anti-inflammatory
- DG01985  Disease modifying anti-rheumatic drug (DMARD)
- DG02020  JAK inhibitor

Members
- D12575  Povorcitinib (USAN/INN)
- D12576  Povorcitinib phosphate (JAN/USAN)
